MNXR104198: Chondroitin 6-sulfotransferase, Golgi apparatus

Reaction: Chondroitin sulfate E (GalNAc4,6diS-GlcA), precursor 5a (MNXM10959) + 3'-phosphoadenylyl sulfate (MNXM1104555) = adenosine 3',5'-bisphosphate (MNXM1103458) + Chondroitin sulfate E (GalNAc4,6diS-GlcA) proteoglycan (MNXM6211)
Not balanced or not checked.
Compounds:
- Chondroitin sulfate E (GalNAc4,6diS-GlcA), precursor 5a (MNXM10959; biggM:cs_e_pre5a)
- 3'-phosphoadenylyl sulfate (MNXM1104555; chebi:58339), C10H11N5O13P2S, charge -4, SMILES NC1=NC=NC2=C1N=CN2[C@@H]1O[C@H](COP(=O)([O-])OS(=O)(=O)[O-])[C@@H](OP(=O)([O-])[O-])[C@H]1O
- adenosine 3',5'-bisphosphate (MNXM1103458; chebi:58343), C10H11N5O10P2, charge -4, SMILES NC1=NC=NC2=C1N=CN2[C@@H]1O[C@H](COP(=O)([O-])[O-])[C@@H](OP(=O)([O-])[O-])[C@H]1O
- Chondroitin sulfate E (GalNAc4,6diS-GlcA) proteoglycan (MNXM6211; biggM:cspg_e)

The same reaction in each source database:
- BiGG S6T23g (Chondroitin 6-sulfotransferase, Golgi apparatus): H+ + Chondroitin sulfate E (GalNAc4,6diS-GlcA) proteoglycan + Adenosine 3',5'-bisphosphate = Chondroitin sulfate E (GalNAc4,6diS-GlcA), precursor 5a + 3'-Phosphoadenylyl sulfate
